# SdhR regulon

Organism: Burkholderia phymatum STM815
Source: RegPrecise 3
Regulator type: Transcription factor
Size: 11 genes in 4 operons
Method: comparative genomics reconstruction; positions are relative to the first gene's start codon

Regulated operons:
Operon acnB
  Site: AACCAACTCTTATATAAGACATAAGA at -137 (score 6.1)
  acnB (Bphy_5855): Aconitate hydratase 2 (EC 4.2.1.3)
Operon sdhR-sdhC-sdhD-sdhA-sdhB-COG2938-gltA
  Site: TCTTATGTCTTATATAAGACATAACT at -78 (score 7.6)
  sdhR (Bphy_4360): Transcriptional regulator of TCA cycle, GntR family
  sdhC (Bphy_4361): Succinate dehydrogenase cytochrome b-556 subunit
  sdhD (Bphy_4362): Succinate dehydrogenase hydrophobic membrane anchor protein
  sdhA (Bphy_4363): Succinate dehydrogenase flavoprotein subunit (EC 1.3.99.1)
  sdhB (Bphy_4364): Succinate dehydrogenase iron-sulfur protein (EC 1.3.99.1)
  COG2938 (Bphy_4365): succinate dehydrogenase iron-sulfur subunit
  gltA (Bphy_4366): Citrate synthase (si) (EC 2.3.3.1)
Operon icd
  Site: GATCCTCTCTTATATAAGACATAGGA at -262 (score 6.2)
  icd (Bphy_0565): Isocitrate dehydrogenase [NADP] (EC 1.1.1.42)
Operon Bphy_4359-mdh
  Site: AGTTATGTCTTATATAAGACATAAGA at -39 (score 7.6)
  Bphy_4359: hypothetical protein
  mdh (Bphy_4358): Malate dehydrogenase (EC 1.1.1.37)

Biological process: Tricarboxylic acid cycle
Regulator family: GntR/Others
Regulator locus tag: Bphy_4360
Regulog: SdhR - Burkholderia
